Regulated operon: degR
Organism: Bacillus subtilis 168
Source: DBTBS 4.1

Genes
Genes Synonyms Direction Genome position Function COG ID
degR prtR - 2308157..2308339

 

Operon evidence: upstream and downstream genes are in the opposite direction
Reference: Nagami Y & Tanaka T (1986)

Promoters

Binding factor Regulation Location Absolute position Binding seq.(cis-element) Experimental evidence
ComK Negative ND ND ND Ogura M & Tanaka T (1996): DB RG
Ogura M, et al. (1997): DB DP
SigD Promoter -41:+8 2308396..2308444 CAAAATAGAAAAGAAAATAAAAATAAGCCGATATAACTATTGAACCAGA Helmann JD, et al. (1988): Genetics and Biotechnology of Bacilli, Vol. 2, pp. 189-193: in-vitro transcription
Ogura M, et al. (1996): RG DB PE

Terminator

Terminator sequence Absolute position Position from stop codon Free energy [kcal/mol] Downstream of
CAAATAGGAGAGGCGAATGCCTCTCCTCTATTTGTCATCTCATCA
     >>>>>>>>>    <<<<<<<<<
2308137..2308158
-1..20
-19.3
degR
